TPI1 (SGD:S000002457)
Organism: Saccharomyces cerevisiae S288C
Type: Gene Ontology causal activity model

Annotated activities:
- TPI1 acts in glycolytic process [mutant phenotype: PMID 11329176]
- TPI1 has triose-phosphate isomerase activity [direct assay: PMID 236471]
Other statements:
- TPI1 (located in cytoplasm) [high throughput direct assay: PMID 11914276]
- TPI1 (located in mitochondrion) [direct assay: PMID 16962558]
- TPI1 (located in plasma membrane) [high throughput direct assay: PMID 16622836]